Kidins220-Ngfr-Ntrk1 complex
Rattus norvegicus, CORUM

Cell line: PC12
Purification: coimmunoprecipitation
Reference: PMID 15378608

Subunits (3):
- Kidins220 (kinase D-interacting substrate 220): Kinase D-interacting substrate of 220 kDa
- Ngfr (nerve growth factor receptor): Tumor necrosis factor receptor superfamily member 16
- Ntrk1 (neurotrophic receptor tyrosine kinase 1): High affinity nerve growth factor receptor
